Category: IL17;Other_receptors
Organism: Homo sapiens
Source: Almen2009, classes

Members (5):
IL17RA, IL17RB, IL17RC, IL17RD, IL17REL